EC 2.7.1.207, protein-Npi-phosphohistidine---lactose phosphotransferase (SABIO-RK enzyme)
Other names: lactose PTS permease
Class: Transferases > Transferring phosphorous-containing groups > Phosphotransferases with an alcohol group as acceptor

Reactions measured:
- alpha-Lactose + Protein N-phosphohistidine <-> Protein histidine + Lactose 6-phosphate
- Protein N-phosphohistidine + Lactose <-> Protein histidine + Lactose 6-phosphate
- Protein N-phosphohistidine + o-Nitrophenyl-beta-D-galactoside <-> Protein histidine + o-Nitrophenyl beta-D-galactopyranoside 6-phosphate
- EIIBLac + EIIALac phosphorylated <-> EIIALac + EIIBLac phosphorylated